Naproxen
Ovis aries, Comparative Toxicogenomics Database, MeSH D009288

Interactions in context:
- Naproxen inhibits the reaction [Arachidonic Acid results in increased activity of PTGS1 protein] (PMID 11755111)
- Naproxen inhibits the reaction [Arachidonic Acid results in increased activity of PTGS2 protein] (PMID 11755111)
